Pathway: L-lysine biosynthesis via DAP pathway
Organism: Desulfotalea psychrophila (strain LSv54 / DSM 12343)

Class: Amino-acid biosynthesis

Sub-pathway: (S)-tetrahydrodipicolinate from L-aspartate
Step 3 of 4: 4-hydroxy-tetrahydrodipicolinate synthase, gene dapA (DP0432), UniProt Q6AR63, EC 4.3.3.7
  L-aspartate 4-semialdehyde + pyruvate = (2S,4S)-4-hydroxy-2,3,4,5-tetrahydrodipicolinate + H2O + H(+) [RHEA:34171]
  Location: Cytoplasm
  Function: Catalyzes the condensation of (S)-aspartate-beta-semialdehyde [(S)-ASA] and pyruvate to 4-hydroxy-tetrahydrodipicolinate (HTPA).
  Evidence for the pathway: by sequence model
Step 4 of 4: 4-hydroxy-tetrahydrodipicolinate reductase, gene dapB (DP0431), UniProt Q6AR64, EC 1.17.1.8
  (S)-2,3,4,5-tetrahydrodipicolinate + NAD(+) + H2O = (2S,4S)-4-hydroxy-2,3,4,5-tetrahydrodipicolinate + NADH + H(+) [RHEA:35323]
  (S)-2,3,4,5-tetrahydrodipicolinate + NADP(+) + H2O = (2S,4S)-4-hydroxy-2,3,4,5-tetrahydrodipicolinate + NADPH + H(+) [RHEA:35331]
  Location: Cytoplasm
  Evidence for the pathway: by sequence model

Sub-pathway: LL-2,6-diaminopimelate from (S)-tetrahydrodipicolinate (aminotransferase route)
Step 1 of 1: LL-diaminopimelate aminotransferase, gene dapL (DP2165), UniProt Q6AL81, EC 2.6.1.83
  (2S,6S)-2,6-diaminopimelate + 2-oxoglutarate = (S)-2,3,4,5-tetrahydrodipicolinate + L-glutamate + H2O + H(+) [RHEA:23988]
  Cofactors: pyridoxal 5'-phosphate
  Function: Involved in the synthesis of meso-diaminopimelate (m-DAP or DL-DAP), required for both lysine and peptidoglycan biosynthesis. Catalyzes the direct conversion of tetrahydrodipicolinate to LL-diaminopimelate.
  Evidence for the pathway: by sequence model
